Reaction: O2 + 4-Hydroxyphenacyl alcohol <-> Formate + 4-Hydroxybenzoate (SABIO-RK)
Pathways: Bisphenol degradation; Microbial metabolism in diverse environments
KEGG Reaction: R01305